# AK-2292
Type: synthetic organic

Targets:
- cereblon [CRBN] (binding; pKi 9.8; human; PMID 36735833)
- signal transducer and activator of transcription 5A [STAT5A] (binding; pKi 6.7; human; PROTAC degrader; PMID 36735833)